Operon: gamA to gamP operon
Species: Bacillus subtilis 168
Database: SubtiWiki

Genes in order:
1. gamA (BSU_02360): glucosamine-6-phosphate deaminase
2. gamP (BSU_02350): glucosamine-specific PTS, EIICBA

Repressed by: gamR
Sigma factor: sigA
